UDP-N-acetyl-alpha-D-glucosamine biosynthesis in Staphylococcus aureus (strain bovine RF122 / ET3-1)

Class: Nucleotide-sugar biosynthesis

Sub-pathway: N-acetyl-alpha-D-glucosamine 1-phosphate from alpha-D-glucosamine 6-phosphate (route II)
Step 2 of 2: Bifunctional protein GlmU, gene glmU (SAB0448), UniProt Q2YVU6, EC 2.7.7.23, 2.3.1.157
  alpha-D-glucosamine 1-phosphate + acetyl-CoA = N-acetyl-alpha-D-glucosamine 1-phosphate + CoA + H(+) [RHEA:13725]
  N-acetyl-alpha-D-glucosamine 1-phosphate + UTP + H(+) = UDP-N-acetyl-alpha-D-glucosamine + diphosphate [RHEA:13509]
  Cofactors: Mg(2+)
  Location: Cytoplasm
  Function: Catalyzes the last two sequential reactions in the de novo biosynthetic pathway for UDP-N-acetylglucosamine (UDP-GlcNAc). The C-terminal domain catalyzes the transfer of acetyl group from acetyl coenzyme A to glucosamine-1-phosphate (GlcN-1-P) to produce N-acetylglucosamine-1-phosphate (GlcNAc-1-P), which is converted into UDP-GlcNAc by the transfer of uridine 5-monophosphate (from uridine 5-triphosphate), a reaction catalyzed by the N-terminal domain.
  Evidence for the pathway: by sequence model

Sub-pathway: UDP-N-acetyl-alpha-D-glucosamine from N-acetyl-alpha-D-glucosamine 1-phosphate
Step 1 of 1: Bifunctional protein GlmU, gene glmU (SAB0448), UniProt Q2YVU6, EC 2.7.7.23, 2.3.1.157
  alpha-D-glucosamine 1-phosphate + acetyl-CoA = N-acetyl-alpha-D-glucosamine 1-phosphate + CoA + H(+) [RHEA:13725]
  N-acetyl-alpha-D-glucosamine 1-phosphate + UTP + H(+) = UDP-N-acetyl-alpha-D-glucosamine + diphosphate [RHEA:13509]
  Cofactors: Mg(2+)
  Location: Cytoplasm
  Function: Catalyzes the last two sequential reactions in the de novo biosynthetic pathway for UDP-N-acetylglucosamine (UDP-GlcNAc). The C-terminal domain catalyzes the transfer of acetyl group from acetyl coenzyme A to glucosamine-1-phosphate (GlcN-1-P) to produce N-acetylglucosamine-1-phosphate (GlcNAc-1-P), which is converted into UDP-GlcNAc by the transfer of uridine 5-monophosphate (from uridine 5-triphosphate), a reaction catalyzed by the N-terminal domain.
  Evidence for the pathway: by sequence model
